CellML model, repository ModelEngineering/ExplorerSB: Weinstein_2000_AE1

Publication: PMID 10894785

This is the CellML description of the Weinstein 2000 quantitative model of AE1 (Cl/HCO3 exchanger)
renal ion transport kidney medullary collecting duct

Component concentrations
  values: HCO3_int = 0 mM, HCO3_ext = 0 mM, Cl_int = 175 mM, Cl_ext = 0 mM
  d(HCO3_int)/dtime = 0
  d(HCO3_ext)/dtime = 0
  d(Cl_int)/dtime = 0
  d(Cl_ext)/dtime = 1